MNXR196913: reaction in the MetaNetX namespace

Reaction: andilesin D (MNXM1368226) + a reduced two electron carrier (MNXM36) = andilesin A (MNXM148076) + Acceptor (MNXM8975)
Not balanced or not checked.
Compounds:
- andilesin D (MNXM1368226; chebi:232444), C25H30O6, charge 0, SMILES CC1(C)OC(=O)C=C[C@@]2(C)[C@H]1CC[C@@]13C[C@@]4(C)C(=O)[C@@H]5C(=O)OC[C@]51[C@@](C)(C[C@@H]23)C4=O
- a reduced two electron carrier (MNXM36; metacycM:Donor-H2), H4*, charge 0, SMILES [H][*]([H])([H])[H]
- andilesin A (MNXM148076; chebi:177859), C25H32O6, charge 0, SMILES CC1(C)OC(=O)C=C[C@@]2(C)[C@H]1CC[C@]13C[C@]4(C)C(=O)[C@](C)(C[C@@H]21)[C@]31COC(=O)[C@H]1[C@H]4O
- Acceptor (MNXM8975; keggC:C00028)
EC numbers: 1.1.99

The same reaction in each source database:
- MetaCyc RXN-16088: andilesin A + an oxidized electron carrier <= andilesin D + a reduced two electron carrier
